Caption: Nicotinamide adenine dinucleotide (NAD+) in cardiac metabolism. NAD+ is used in fuel metabolism within the heart. The predominant substrate for energy production in the cardiomyocyte is fatty acids. Through fatty acid β-oxidation (FAO), NAD+ is reduced to NADH. NADH is used and oxidized to NAD+ in oxidative phosphorylation to produce ATP. Within conditions of mitochondrial dysfunction and ischemia, the heart relies on carbohydrates and glycolysis for the generation of ATP. Glycolysis reduces NAD+ to NADH. Subsequently, pyruvate is converted to lactate by lactate dehydrogenase to aid in the regeneration of the oxidized NAD+. Glucose 6-phosphate from the glycolytic pathway can be shunted to the pentose phosphate shuttle where the phosphorylated form of NAD+ (NADP+) is reduced to NADPH. Acetyl-CoA can be generated from pyruvate, ketone bodies, and amino acids to participate in the tricarboxylic acid (TCA) cycle. The generation of α-ketoglutarate (α-KG) from amino acids can also contribute in energy production within the TCA cycle. Metabolic reprogramming in failing hearts away from FAO and toward glycolytic and ketone body oxidation is predicted to decrease the NAD+-to-NADH ratio, having major implications in cellular processes. Furthermore, decreasing NAD+ content by downregulation of biosynthesis or upregulation of consumption may limit metabolic processes.
Paper: Emerging potential benefits of modulating NAD+ metabolism in cardiovascular disease. Daniel S. Matasic, et al. Am J Physiol Heart Circ Physiol. 2018 Apr 1;314(4):H839-H852. PMC5966770, F1
Pathway figure: Nicotinamide adenine dinucleotide (NAD+) in cardiac metabolism
